Proposed renoprotective mechanisms in diabetic nephropathy (DN) through adenosine monophosphate-activated protein kinase (AMPK) activation
New therapeutic agents in diabetic nephropathy. Yaeni Kim, et al. Korean J Intern Med. 2017 Jan;32(1):11-25. PMC5214729, F4

Proposed renoprotective mechanisms in diabetic nephropathy (DN) through adenosine monophosphate-activated protein kinase (AMPK) activation. The AMPK signaling pathway responds to energy stresses that cause fluctuations and imbalances in the adenosine monophosphate/adenosine triphosphate (AMP/ATP) (or adenosine diphosphate [ADP]/ATP) ratio. As the ATP level falls, there is an increase in the AMP level, which triggers the activation of the AMPK pathway. The upstream regulator of AMPK, liver kinase B-1 (LKB1), allows for AMP phosphorylation at a specific site on the α subunit of AMPK. Two other subunits, STE-related adaptor (STRAD) and mouse protein 25 (MO25), form a complex with LKB1 to enhance this process. Ca++/calmodulin-dependent protein kinase kinase β (CaMKKβ), which is induced by an increase in intracellular Ca++, is also able to activate AMPK. AMPK activation then stimulates its downstream signaling pathways which are involved in oxidative stress, mitochondrial biogenesis, glycolytic flux and lipogenesis that modulate cell growth and metabolism. AMPK also activates sirtuins (SIRTs), especially Sirt-1, which exerts renoprotective effects via improving cellular metabolism. This consequently exerts favorable renoprotective effects by reducing apoptosis, inflammation, glomerulosclerosis and tubulointerstitial fibrosis, and albuminuria in type 2 DN. Adapted from Kim et al. []. ACC, acetyl-CoA carboxylase; FoxO3, Forkhead box O3; HMGCR, 3-hydroxy-3-metylglutaryl-CoA reductase; mTOR, mammalian target of rapamycin; NAD, nicotinamide adenine dinucleotide; NRF, nuclear respiratory factor; PGC-1α, PPARγ coactivator 1α; PFK2, phosphofructokinase 2; PP2A, protein phosphatase 2A; TSC2, tuberous sclerosis complex 2; ECM, extracellular matrix.

Candidate Homo sapiens genes, from OCR of the figure and alias matching: STRADA, TSC2, NRF1, HMGCR, MTOR
Candidate Mus musculus genes, from OCR of the figure and alias matching: Strada, Tsc2, Nrf1, Hmgcr, Mtor
